Organism: Homo sapiens
Location: Secreted
General function: Involved in binding
Specific function: Might act as an inhibitor of spontaneous calcium carbonate precipitation. May be associated with neuronal sprouting in brain, and with brain and pancreas regeneration
Domains: Lectin_C (PF00059)

## Associated metabolites
Calcium

## Gene Ontology
Function: binding

## References
PMID 15489334, PMID 8348956, PMID 8110835, PMID 7607222

Protein: Lithostathine-1-beta (gene REG1B, UniProt P48304, HMDBP07967, locus 2p12); also called PSP-2, Pancreatic stone protein 2, REG-1-beta, Regenerating islet-derived protein 1-beta, Regenerating protein I beta